Reaction: 2-Hydroxy-6-oxo-6-(2-hydroxyphenoxy)-hexa-2,4-dienoate + H2O <=> 2-Hydroxymuconate + Catechol
KEGG reaction R05361

## Equation
2-Hydroxy-6-oxo-6-(2-hydroxyphenoxy)-hexa-2,4-dienoate + H2O <=> 2-Hydroxymuconate + Catechol

## Compounds
H2O (C00001, H2O)
Catechol (C00090, C6H6O2)
2-Hydroxymuconate (C02501, C6H6O5)
2-Hydroxy-6-oxo-6-(2-hydroxyphenoxy)-hexa-2,4-dienoate (C07734, C12H10O6)

## Substrate-product pairs
2-Hydroxymuconate / 2-Hydroxy-6-oxo-6-(2-hydroxyphenoxy)-hexa-2,4-dienoate (RC00475)
Catechol / 2-Hydroxy-6-oxo-6-(2-hydroxyphenoxy)-hexa-2,4-dienoate (RC00476)

## Pathways
Dioxin degradation (map00621)
Metabolic pathways (map01100)
Microbial metabolism in diverse environments (map01120)
Degradation of aromatic compounds (map01220)

## Enzymes
(EC 3.7.1.-)

## Orthologs
2-hydroxy-6-oxo-6-(2-hydroxyphenoxy)-hexa-2,4-dienoate hydrolase (dxnB, K22717)

## Comment
2-hydroxy-6-oxo-6-(2-hydroxyphenoxy)-hexa-2,4-dienoate benzoylhydrolase

## Cross-references
RHEA: 42483
